Organism: Mus musculus
Source: PhosphoSitePlus regulatory sites

Modified sites with a known effect (4):
- S234 phosphorylation: TVQQKIKsATIHAAS | domain SIMPL | function: intracellular localization | process: transcription, altered | note: nuclear localization | PMID 17079333
- T236 phosphorylation: QQKIKSAtIHAASKV | domain SIMPL | function: intracellular localization | process: transcription, altered | note: nuclear localization | PMID 17079333
- S241 phosphorylation: SATIHAAsKVFITFE | domain SIMPL | function: intracellular localization | process: transcription, altered | note: nuclear localization | PMID 17079333
- T246 phosphorylation: AASKVFItFEVKGKE | domain SIMPL | function: intracellular localization | process: transcription, altered | note: nuclear localization | PMID 17079333

Protein: Irak1bp1 (interleukin-1 receptor-associated kinase 1 binding protein 1)
Protein type: Transcription regulation
UniProt: Q9ESJ7
